Schematic model of the Keap1/Nrf2 signaling pathway
Pelargonidin Modulates Keap1/Nrf2 Pathway Gene Expression and Ameliorates Citrinin-Induced Oxidative Stress in HepG2 Cells. G. R. Sharath Babu, et al. Front Pharmacol. 2017;8:868. PMC5711834, GRAPHICAL ABSTRACT

Schematic model of the Keap1/Nrf2 signaling pathway. Pelargonidin chloride dissociates Nrf2 from Keap1 resulting in translocation of Nrf2 into the nucleus, where it binds to ARE and activates cytoprotective genes.

Text mining of the figure suggests these Homo sapiens genes: KEAP1, MAF, CAT
